MNXR188726: Purine-nucleoside phosphorylase (Xanthosine)

Reaction: alpha-D-ribose 1-phosphate + xanthine = xanthosine + phosphate
Mass and charge balanced.
EC numbers: 2.4.2.-; 2.4.2.1 (purine-nucleoside phosphorylase)

The same reaction in each source database:
- BiGG PUNP7 (Purine-nucleoside phosphorylase (Xanthosine)): Alpha-D-Ribose 1-phosphate + Xanthine = Phosphate + Xanthosine
- BiGG PUNP7_1 (Purine-nucleoside phosphorylase (Xanthosine)): Alpha-D-Ribose 1-phosphate + Xanthine = H+ + Phosphate + Xanthosine
- KEGG R02297 (xanthosine:orthophosphate ribosyltransferase): Xanthosine + Orthophosphate <=> Xanthine + alpha-D-Ribose 1-phosphate
- MetaCyc XANTHOSINEPHOSPHORY-RXN: xanthosine + phosphate <=> xanthine + alpha-D-ribose-1-phosphate
- Rhea 27638: xanthosine + phosphate = alpha-D-ribose 1-phosphate + xanthine
- ModelSEED rxn01649 (Xanthosine:orthophosphate ribosyltransferase; R02297; purine-nucleoside phosphorylase (Xanthosine); purine-nucleosidephosphorylase-Xanthosine; xanthosine phosphorylase): Phosphate + Xanthosine = XAN + Ribose 1-phosphate
- ModelSEED rxn33382 (Xanthosine:orthophosphate ribosyltransferase; purine-nucleoside phosphorylase (Xanthosine); purine-nucleosidephosphorylase-Xanthosine; rxn1613_p; xanthosine phosphorylase): Phosphate + Xanthosine = XAN + Ribose 1-phosphate
- VMH PUNP7: hydrogenphosphate + xanthosine => Xanthine + alpha-D-Ribose 1-phosphate
